Compound: Glycyl-AMP
KEGG compound C22361
Also called: (Glycyl)adenylate

## Properties
- Formula: C12H17N6O8P
- Exact mass: 404.0845
- Mol weight: 404.2725

## Reactions
- ATP + Glycine <=> Diphosphate + Glycyl-AMP (R12721, EC 6.2.1.66)
- Glycyl-AMP + Peptidyl-carrier protein <=> AMP + Glycyl-[peptidyl-carrier protein] (R12722, EC 6.2.1.66)

## Cross-references
- PDB-CCD: GAP[PDBj]
